STAT2: innate immunity interactions
Curated in InnateDB. Organism: Homo sapiens.

CXCL11 interacts with STAT2 (physical association; CXCL11 dna). chromatin immunoprecipitation assays, lymphocyte, Burkitt lymphoma cell line, PMID 17202361
Complex of 3 interactors (physical association). anti bait coimmunoprecipitation, B cell, Burkitt lymphoma cell line, PMID 21268015
Complex of 3 interactors (physical association). anti bait coimmunoprecipitation, epithelial cell of lung, lung adenocarcinoma cell line, PMID 21178011
Complex of 3 interactors (physical association). coimmunoprecipitation, epithelial cell, connective tissue, PMID 9242679
Complex of 3 interactors (physical association). gst pull down, natural killer cell, lymphoma cell line, PMID 12740372
Complex of 3 interactors (physical association). pull down, kidney cell line, PMID 18456457
Complex of 3 interactors (physical association; CCL2 dna). electrophoretic mobility supershift assay, endothelial cell, umbilical vein endothelial cell line, PMID 17167270
Complex of 3 interactors (physical association; IFI6 dna). chromatin immunoprecipitation assays, fibrosarcoma cell line, PMID 17923090
Complex of 3 interactors (physical association; ISG15 dna). electrophoretic mobility supershift assay, epithelial cell, connective tissue, PMID 10523853
Complex of 3 interactors (physical association; OAS1 dna). electrophoretic mobility supershift assay, fibrosarcoma cell line, PMID 15668228
Complex of 4 interactors (physical association). chromatin immunoprecipitation assays, B cell, B-lymphoblastoid cell line, PMID 15805103
Complex of 4 interactors (physical association; EIF2AK2 dna). electrophoretic mobility supershift assay, fibroblast cell line, PMID 12954221
Complex of 4 interactors (physical association; ISG15 dna). electrophoretic mobility supershift assay, alveolar macrophage, PMID 10925286
Complex of 4 interactors (physical association; ISG15 dna). electrophoretic mobility supershift assay, fibroblast, embryonic fibroblast cell line, PMID 20943654
Complex of 4 interactors (physical association; Mx1 dna). electrophoretic mobility supershift assay, fibroblast, embryonic fibroblast cell line, PMID 20943654
Complex of 4 interactors (physical interaction; IRF7 dna). electrophoretic mobility supershift assay, epithelial cell, alveolar cell type II, PMID 14578356
Complex of 4 interactors (physical interaction; STAT1 as Trancription factor, STAT2 as Trancription factor, IRF9 as Transcription factor, ISG15 as Trancription factor target; ISG15 dna). electrophoretic mobility supershift assay, epithelial cell, cervical cancer cell line, PMID 9242679
EIF2AK2 interacts with STAT2 (physical association; EIF2AK2 dna). chromatin immunoprecipitation assay, epithelial cell of lung, lung adenocarcinoma cell line, PMID 21178011
EP300 interacts with STAT2 (physical association). pull down, PMID 18678383
IFI27 interacts with STAT2 (physical association; IFI27 dna). chromatin immunoprecipitation assays, epithelial cell, adrenocortical carcinoma cell, PMID 16195385
IFITM1 interacts with STAT2 (physical association; IFITM1 dna). chromatin immunoprecipitation assays, epithelial cell, adrenocortical carcinoma cell, PMID 16195385; chromatin immunoprecipitation assays, fibrosarcoma cell line, PMID 12244326
IFITM3 interacts with STAT2 (physical association; IFITM3 dna). chromatin immunoprecipitation assays, epithelial cell, adrenocortical carcinoma cell, PMID 16195385
IFNAR2 interacts with STAT2 (physical association). pull down, PMID 11786546; anti tag coimmunoprecipitation, kidney cell line, PMID 11786546; pull down, fibrosarcoma cell line, PMID 9121453; affinity chromatography technology, PMID 11786546; affinity chromatography technology, PMID 17923090
IL21 interacts with STAT2 (physical association; IL21 dna). unspecified method, PMID 15178704; coimmunoprecipitation, T cell, PMID 15178704
IRF7 interacts with STAT2 (physical association; IRF7 dna). electrophoretic mobility supershift assay, dendritic cell, monocyte-derived dendritic cell, PMID 12077266; chromatin immunoprecipitation assays, epithelial cell, cervical cancer cell line, PMID 18028425
IRF7 physically interacts with STAT2 (physical interaction; IRF7 dna). affinity chromatography technology, epithelial cell, cervical cancer cell line, PMID 10924517; chromatin immunoprecipitation assays, epithelial cell, cervical cancer cell line, PMID 10924517
STAT1 interacts with STAT2 (physical association). coimmunoprecipitation, epithelial cell, cervical cancer cell line, PMID 17923090; anti bait coimmunoprecipitation, myeloblast, promyelocytic leukemia cell line, PMID 15978943; affinity chromatography technology, PMID 10446176; affinity chromatography technology, PMID 17923090; affinity chromatography technology, PMID 9724754; affinity chromatography technology, PMID 10490982; anti bait coimmunoprecipitation, PMID 15825084
STAT2 interacts with ADAR (physical association; ADAR dna). chromatin immunoprecipitation assay, fibroblast, fibrosarcoma cell line, PMID 26335850
STAT2 interacts with BRCA1 (physical association). chromatin immunoprecipitation assays, epithelial cell, breast carcinoma cell, PMID 17374731
STAT2 interacts with Ep300 (physical association). pull down, embryonic fibroblast cell line, PMID 10464260
STAT2 interacts with GBP1 (physical association; GBP1 dna). chromatin immunoprecipitation assays, epithelial cell, adrenocortical carcinoma cell, PMID 16195385
STAT2 interacts with IFI6 (physical association; IFI6 dna). chromatin immunoprecipitation assays, fibrosarcoma cell line, PMID 15668228; chromatin immunoprecipitation assays, epithelial cell, adrenocortical carcinoma cell, PMID 16195385; chromatin immunoprecipitation assays, fibrosarcoma cell line, PMID 12244326
STAT2 interacts with IFIT1 (physical association; IFIT1 dna). chromatin immunoprecipitation assays, epithelial cell, adrenocortical carcinoma cell, PMID 16195385
STAT2 interacts with IFIT2 (physical association; IFIT2 dna). chromatin immunoprecipitation assays, fibroblast, foreskin fibroblast cell line, PMID 15194680; chromatin immunoprecipitation assays, epithelial cell, cervical cancer cell line, PMID 12509459; chromatin immunoprecipitation assays, fibroblast, foreskin fibroblast cell line, PMID 16497831
STAT2 interacts with IL12A (physical association; IL12A dna). affinity chromatography technology, monocyte, blood, PMID 19164128
STAT2 interacts with IRF1 (physical association; IRF1 dna). chromatin immunoprecipitation assays, fibrosarcoma cell line, PMID 15668228
STAT2 interacts with IRF9 (physical association). anti bait coimmunoprecipitation, myeloblast, promyelocytic leukemia cell line, PMID 15978943; anti tag coimmunoprecipitation, epithelial cell, embryonic kidney cell line, PMID 21903422; affinity chromatography technology, PMID 9242679; affinity chromatography technology, PMID 21903422
STAT2 interacts with IRF9 (physical association). chromatin immunoprecipitation assays, epithelial cell, adrenocortical carcinoma cell, PMID 16195385
STAT2 interacts with MED14 (physical association). anti bait coimmunoprecipitation, epithelial cell, cervical cancer cell line, PMID 12509459; affinity chromatography technology, PMID 12509459
STAT2 interacts with STAT1 (physical association). chromatin immunoprecipitation assays, epithelial cell, breast carcinoma cell, PMID 17374731
STAT2 interacts with STAT6 (physical association). anti bait coimmunoprecipitation, B cell, Burkitt lymphoma cell line, PMID 21268015; affinity chromatography technology, PMID 10490982
STAT2 interacts with ZC3HAV1 (physical association; ZC3HAV1 dna). chromatin immunoprecipitation assay, epithelial cell, cervical cancer cell line, PMID 20048147
STAT2 physically interacts with CCL19 (physical interaction; CCL19 dna). affinity chromatography technology, monocyte, peripheral blood mononuclear cell, PMID 17182562
STAT2 physically interacts with EIF2AK2 (physical interaction; EIF2AK2 dna). chromatin immunoprecipitation assays, amnion, PMID 12954221
STAT2 physically interacts with HDAC1 (physical interaction). affinity chromatography technology, fibrosarcoma cell line, PMID 14645718; coimmunoprecipitation, fibrosarcoma cell line, PMID 14645718
STAT2 physically interacts with IFIT2 (physical interaction; IFIT2 dna). chromatin immunoprecipitation assays, fibroblast, skin, PMID 14600148
STAT2 physically interacts with IFNAR1 (physical interaction). affinity chromatography technology, epithelial cell, ovary, PMID 8605876; gst pull down, PMID 12220192; pull down, PMID 8605876; pull down, PMID 9121453
STAT2 physically interacts with IFNAR2 (physical interaction). gst pull down, PMID 12220192; surface plasmon resonance, PMID 12220192; pull down, PMID 11786546; pull down, PMID 9121453
STAT2 physically interacts with IRF9 (physical interaction). coimmunoprecipitation, fibrosarcoma cell line, PMID 9242679; unspecified method, PMID 9242679; two hybrid, PMID 8943351; pull down, PMID 8943351; pull down, PMID 9242679
STAT2 physically interacts with STAT1 (physical interaction). coimmunoprecipitation, lymphoblast, Burkitt lymphoma cell line, PMID 10490982; coimmunoprecipitation, T cell, T-lymphocyte cell line, PMID 14722125; anti tag coimmunoprecipitation, fibrosarcoma cell line, PMID 14722125; pull down, PMID 12048190; coimmunoprecipitation, PMID 15467722
STAT2 physically interacts with STAT6 (physical interaction). coimmunoprecipitation, lymphocyte, Burkitt lymphoma cell line, PMID 10490982